MNXR101319: M4C phosphoethanolaminyl transferase, endoplasmic reticulum

Reaction: Diglyceride + ({[(mannosyl),(phosphoethanolaminyl)]-dimannosyl},{phosphoethanolaminyl})-mannosyl-glucosaminyl-acylphosphatidylinositol (M4B) = Phosphatidylethanolamine + (trimannosyl),(phosphoethanolaminyl)-mannosyl-glucosaminyl-acylphosphatidylinositol (M4C)
Not balanced or not checked.
Compounds:
- Diglyceride (MNXM162267; biggM:dag_cho)
- ({[(mannosyl),(phosphoethanolaminyl)]-dimannosyl},{phosphoethanolaminyl})-mannosyl-glucosaminyl-acylphosphatidylinositol (M4B) (MNXM163071; biggM:mem2emgacpail_cho)
- Phosphatidylethanolamine (MNXM162287; biggM:pe_cho), C7H12NO8P*2, charge 0, SMILES [*]C(=O)OCC(COP(=O)(O)OCCN)OC([*])=O
- (trimannosyl),(phosphoethanolaminyl)-mannosyl-glucosaminyl-acylphosphatidylinositol (M4C) (MNXM164011; biggM:m3emgacpail_cho)

The same reaction in each source database:
- BiGG M4CET3er_cho (M4C phosphoethanolaminyl transferase, endoplasmic reticulum): Diglyceride + ({[(mannosyl),(phosphoethanolaminyl)]-dimannosyl},{phosphoethanolaminyl})-mannosyl-glucosaminyl-acylphosphatidylinositol (M4B) = (trimannosyl),(phosphoethanolaminyl)-mannosyl-glucosaminyl-acylphosphatidylinositol (M4C) + Phosphatidylethanolamine
